Caps, Calcium activated protein for secretion (Drosophila melanogaster)

Lipid-related gene in the LIPID MAPS Proteome Database (LMP008852). Gene ID 49968. UniProt Q9NHE5.

Synonyms: BcDNA:GH07283; cap; CAPS; CG17881; CG18026; CG33653; CG40477; dcaps; dCAPS; Dmel\CG33653; l(4)102Fb; SDCAP
Map Location: 102F8-102F8
Disruption Phenotype: Flies display locomotory deficits and complete embryonic lethality. The mutant NMJ reveals a 50% loss in evoked glutamatergic transmission, and an accumulation of synaptic vesicles at active zones. They also display a 3-fold accumulation of DCVs in synaptic terminals. {ECO:0000269 PubMed:11516399}.
Function: Calcium-binding protein involved in exocytosis of vesicles filled with neurotransmitters and neuropeptides. May specifically mediate the Ca(2+)-dependent exocytosis of large dense-core vesicles (DCVs) and other dense-core vesicles. However, it probably also participates in small clear synaptic vesicles (SVs) exocytosis and it is unclear whether its function is related to Ca(2+) triggering. {ECO:0000269 PubMed:11516399}.
Similarity: Contains 1 C2 domain. {ECO:0000305}.
Similarity: Contains 1 MHD1 (MUNC13 homology domain 1) domain. {ECO:0000255 PROSITE-ProRule:PRU00587}.
Similarity: Contains 1 PH domain. {ECO:0000255 PROSITE- ProRule:PRU00145}.
Subcellular Location: Cytoplasmic vesicle membrane {ECO:0000269 PubMed:11516399}. Cell junction, synapse {ECO:0000269 PubMed:11516399}. Note=Membrane-associated to vesicles. Restricted to all classes of presynaptic termini independent of the ratio of vesicular content (DCVs versus SVs). Found in all identified classes of peripheral and central synapses. In the CNS, it is highly enriched in the synapse-dense neuropil, which lacks cell bodies. Present in all synapses in the neuropil where it precisely colocalizes with other pansynaptic markers. Similarly abundant in all classes of neuromuscular junction (NMJ) termini, including type I, II, and III NMJs, where it localizes to all 3 bouton types. Expressed at similar levels in boutons which contain primarily small clear glutamatergic vesicles, as well as boutons very highly enriched in large DCVs. It appears that neither bouton class contains a pure population of either SVs or DCVs, but only differs dramatically in the relative abundance of the vesicular classes. Thus, the level of expression does not correlate with the abundance of DCVs. Clearly present presynaptically and colocalizes exclusively with presynaptic markers.
Tissue Specificity: Restricted to the nervous system at all stages of development and highly localized at synapses (at protein level). {ECO:0000269 PubMed:11516399}.
GO function: calcium ion binding (ISS); lipid binding (IEA)
GO process: neurotransmitter secretion (NAS); positive regulation of calcium ion-dependent exocytosis (ISS); protein transport (IEA); synaptic transmission, glutamatergic (IMP); synaptic vesicle exocytosis (IMP); vesicle-mediated transport (NAS)
GO component: cell junction (IEA); membrane (IEA); synapse (IDA); synaptic vesicle (NAS)
Domains: Calcium-dependent secretion activator; Munc13 homology 1; Pleckstrin homology domain; Pleckstrin homology-like domain